Kinetic measurements of one enzymatic reaction
Pectobacterium atrosepticum: L-erythrulose 1-kinase (EC 2.7.1.209), lerK (Q6D8V6). Source: Functional assignment of multiple catabolic pathways for D-apiose (PMID 29867142).
  - forward direction; rate law Michaelis-Menten; recombinant; 25 °C; kcat 0.72 ± 0.02 s^-1, Km(D-Erythrulose) 5e-06 ± 6e-07 M, kcat/Km(D-Erythrulose) 1.4e+05 M^-1 s^-1, concentration(ATP) 0.0025 M

Reaction: ATP + D-Erythrulose <-> ADP + D-Erythrulose 1-phosphate (SABIO-RK)